The role of Dre2–Tah18 in RNR cofactor biosynthesis
Conserved electron donor complex Dre2–Tah18 is required for ribonucleotide reductase metallocofactor assembly and DNA synthesis. Yan Zhang, et al. Proc Natl Acad Sci U S A. 2014 Apr 29;111(17):E1695-E1704. PMC4035922, Fig. 1

The role of Dre2–Tah18 in RNR cofactor biosynthesis. (A) The proposed pathways for biosynthesis and maintenance of the FeIII2-Y• cofactor of class Ia RNR. The biosynthetic pathway requires delivery of two FeII/β and a reducing equivalent to carry out the four-electron reduction of O2 to H2O (); the other three electrons come from the two FeII and Tyr residue to form the FeIII2-Y•. The maintenance pathway may use the same source of reducing equivalents to convert the inactive FeIII2-Y cluster to FeII2-Y, which subsequently forms FeIII2-Y• in the presence of O2 via the biosynthesis pathway. (B) A model depicting the central role of the Dre2–Tah18 complex as a source of reducing equivalent for cluster assembly in RNR and cytosolic and nuclear Fe-S cluster-containing proteins. Assembly of FeIII2-Y• in β is facilitated by β′, which stabilizes β in a conformation that allows iron binding. Grx3/4 functions in intracellular iron trafficking and is required for most iron-requiring pathways, including the biosynthesis of Fe-S clusters in the mitochondria (ISC) and cytosol (CIA) and FeIII2-Y• assembly in RNR (). Electrons from NADPH are transferred via FAD and FMN, the two flavin cofactors in Tah18, to the Fe-S cluster(s) in Dre2, which subsequently deliver the electrons to proteins in the CIA pathway and β in RNR. Dre2–Tah18 also may provide reducing equivalents to facilitate iron release from the [2Fe2S]-GSH2 cluster in the Grx3/Grx4 dimer.

Possible Homo sapiens genes, matched automatically to the figure's text: CACNA1E, FMN1, GLRX3, OPRL1, APOB
